Pentose and glucuronate interconversion in Escherichia coli (strain K12)

Class: Carbohydrate metabolism

Member: Altronate dehydratase, gene uxaA (b3091), UniProt P42604, EC 4.2.1.7
  D-altronate = 2-dehydro-3-deoxy-D-gluconate + H2O [RHEA:15957] PMID:3038546
  Cofactors: Fe(2+), Mn(2+)
  Regulation: Is inhibited by high concentrations of Fe(2+) (> 2 mM), and by EDTA or other iron chelators in vitro.
  Function: Catalyzes the dehydration of D-altronate.
Member: Altronate oxidoreductase, gene uxaB (b1521), UniProt P0A6L7, EC 1.1.1.58
  D-altronate + NAD(+) = keto-D-tagaturonate + NADH + H(+) [RHEA:17813]
Member: Uronate isomerase, gene uxaC (b3092), UniProt P0A8G3, EC 5.3.1.12
  D-glucuronate = D-fructuronate [RHEA:13049]
  aldehydo-D-galacturonate = keto-D-tagaturonate [RHEA:27702]
Member: Mannonate dehydratase, gene uxuA (b4322), UniProt P24215, EC 4.2.1.8
  D-mannonate = 2-dehydro-3-deoxy-D-gluconate + H2O [RHEA:20097] PMID:3038546
  Cofactors: Fe(2+), Mn(2+)
  Regulation: Is inhibited by high concentrations of Fe(2+) (> 2 mM), and by EDTA or other iron chelators in vitro.
Member: D-mannonate oxidoreductase, gene uxuB (b4323), UniProt P39160, EC 1.1.1.57
  D-mannonate + NAD(+) = keto-D-fructuronate + NADH + H(+) [RHEA:15729]
